Pathway: IMP biosynthesis via de novo pathway
Organism: Staphylococcus epidermidis (strain ATCC 12228 / FDA PCI 1200)

Class: Purine metabolism

Sub-pathway: N(1)-(5-phospho-D-ribosyl)glycinamide from 5-phospho-alpha-D-ribose 1-diphosphate
Step 1 of 2: Amidophosphoribosyltransferase, gene purF (SE_0768), UniProt Q8CT30, EC 2.4.2.14
  5-phospho-beta-D-ribosylamine + L-glutamate + diphosphate = 5-phospho-alpha-D-ribose 1-diphosphate + L-glutamine + H2O [RHEA:14905]
  Cofactors: Mg(2+)
  Evidence for the pathway: by sequence model
Step 2 of 2: Phosphoribosylamine--glycine ligase, gene purD (SE_0772), UniProt Q8CT26, EC 6.3.4.13
  5-phospho-beta-D-ribosylamine + glycine + ATP = N(1)-(5-phospho-beta-D-ribosyl)glycinamide + ADP + phosphate + H(+) [RHEA:17453]
  Cofactors: Mg(2+), Mn(2+)
  Evidence for the pathway: by sequence model

Sub-pathway: N(2)-formyl-N(1)-(5-phospho-D-ribosyl)glycinamide from N(1)-(5-phospho-D-ribosyl)glycinamide (10-formyl THF route)
Step 1 of 1: Phosphoribosylglycinamide formyltransferase, gene purN (SE_0770), UniProt Q8CT28, EC 2.1.2.2
  N(1)-(5-phospho-beta-D-ribosyl)glycinamide + (6R)-10-formyltetrahydrofolate = N(2)-formyl-N(1)-(5-phospho-beta-D-ribosyl)glycinamide + (6S)-5,6,7,8-tetrahydrofolate + H(+) [RHEA:15053]
  Evidence for the pathway: by sequence model

Sub-pathway: 5-amino-1-(5-phospho-D-ribosyl)imidazole from N(2)-formyl-N(1)-(5-phospho-D-ribosyl)glycinamide
Step 1 of 2: Phosphoribosylformylglycinamidine synthase subunit PurL, gene purL (SE_0767), UniProt Q8CPN9, EC 6.3.5.3
  N(2)-formyl-N(1)-(5-phospho-beta-D-ribosyl)glycinamide + L-glutamine + ATP + H2O = 2-formamido-N(1)-(5-O-phospho-beta-D-ribosyl)acetamidine + L-glutamate + ADP + phosphate + H(+) [RHEA:17129]
  Location: Cytoplasm
  Function: Part of the phosphoribosylformylglycinamidine synthase complex involved in the purines biosynthetic pathway. Catalyzes the ATP-dependent conversion of formylglycinamide ribonucleotide (FGAR) and glutamine to yield formylglycinamidine ribonucleotide (FGAM) and glutamate. The FGAM synthase complex is composed of three subunits. PurQ produces an ammonia molecule by converting glutamine to glutamate. PurL transfers the ammonia molecule to FGAR to form FGAM in an ATP-dependent manner. PurS interacts with PurQ and PurL and is thought to assist in the transfer of the ammonia molecule from PurQ to PurL.
  Evidence for the pathway: by sequence model
Step 1 of 2: Phosphoribosylformylglycinamidine synthase subunit PurQ, gene purQ (SE_0766), UniProt Q8CPP0, EC 6.3.5.3, 3.5.1.2
  N(2)-formyl-N(1)-(5-phospho-beta-D-ribosyl)glycinamide + L-glutamine + ATP + H2O = 2-formamido-N(1)-(5-O-phospho-beta-D-ribosyl)acetamidine + L-glutamate + ADP + phosphate + H(+) [RHEA:17129]
  L-glutamine + H2O = L-glutamate + NH4(+) [RHEA:15889]
  Location: Cytoplasm
  Evidence for the pathway: by sequence model
Step 2 of 2: Phosphoribosylformylglycinamidine cyclo-ligase, gene purM (SE_0769), UniProt Q8CT29, EC 6.3.3.1
  2-formamido-N(1)-(5-O-phospho-beta-D-ribosyl)acetamidine + ATP = 5-amino-1-(5-phospho-beta-D-ribosyl)imidazole + ADP + phosphate + H(+) [RHEA:23032]
  Location: Cytoplasm

Sub-pathway: 5-amino-1-(5-phospho-D-ribosyl)imidazole-4-carboxylate from 5-amino-1-(5-phospho-D-ribosyl)imidazole (N5-CAIR route)
Step 1 of 2: N5-carboxyaminoimidazole ribonucleotide synthase, gene purK (SE_0763), UniProt Q8CPP2, EC 6.3.4.18
  5-amino-1-(5-phospho-beta-D-ribosyl)imidazole + hydrogencarbonate + ATP = 5-carboxyamino-1-(5-phospho-D-ribosyl)imidazole + ADP + phosphate + 2 H(+) [RHEA:19317]
  Function: Catalyzes the ATP-dependent conversion of 5-aminoimidazole ribonucleotide (AIR) and HCO(3)(-) to N5-carboxyaminoimidazole ribonucleotide (N5-CAIR).
  Evidence for the pathway: by sequence model

Sub-pathway: 5-amino-1-(5-phospho-D-ribosyl)imidazole-4-carboxamide from 5-amino-1-(5-phospho-D-ribosyl)imidazole-4-carboxylate
Step 1 of 2: Phosphoribosylaminoimidazole-succinocarboxamide synthase, gene purC (SE_0764), UniProt Q8CPP1, EC 6.3.2.6
  5-amino-1-(5-phospho-D-ribosyl)imidazole-4-carboxylate + L-aspartate + ATP = (2S)-2-[5-amino-1-(5-phospho-beta-D-ribosyl)imidazole-4-carboxamido]succinate + ADP + phosphate + 2 H(+) [RHEA:22628]
  Evidence for the pathway: by sequence model
Step 2 of 2: Adenylosuccinate lyase, gene purB (SE_1593), UniProt Q8CRT6, EC 4.3.2.2
  N(6)-(1,2-dicarboxyethyl)-AMP => fumarate + AMP [RHEA:16853]
  (2S)-2-[5-amino-1-(5-phospho-beta-D-ribosyl)imidazole-4-carboxamido]succinate => 5-amino-1-(5-phospho-beta-D-ribosyl)imidazole-4-carboxamide + fumarate [RHEA:23920]
  Function: Catalyzes two reactions in de novo purine nucleotide biosynthesis. Catalyzes the breakdown of 5-aminoimidazole- (N-succinylocarboxamide) ribotide (SAICAR or 2-[5-amino-1-(5-phospho-beta-D-ribosyl)imidazole-4-carboxamido]succinate) to 5-aminoimidazole-4-carboxamide ribotide (AICAR or 5-amino-1-(5-phospho-beta-D-ribosyl)imidazole-4-carboxamide) and fumarate, and of adenylosuccinate (ADS or N(6)-(1,2-dicarboxyethyl)-AMP) to adenosine monophosphate (AMP) and fumarate.

Sub-pathway: 5-formamido-1-(5-phospho-D-ribosyl)imidazole-4-carboxamide from 5-amino-1-(5-phospho-D-ribosyl)imidazole-4-carboxamide (10-formyl THF route)
Step 1 of 1: Bifunctional purine biosynthesis protein PurH, gene purH (SE_0771), UniProt Q8CT27, EC 2.1.2.3, 3.5.4.10
  (6R)-10-formyltetrahydrofolate + 5-amino-1-(5-phospho-beta-D-ribosyl)imidazole-4-carboxamide = 5-formamido-1-(5-phospho-D-ribosyl)imidazole-4-carboxamide + (6S)-5,6,7,8-tetrahydrofolate [RHEA:22192]
  IMP + H2O = 5-formamido-1-(5-phospho-D-ribosyl)imidazole-4-carboxamide [RHEA:18445]
  Evidence for the pathway: by sequence model

Sub-pathway: IMP from 5-formamido-1-(5-phospho-D-ribosyl)imidazole-4-carboxamide
Step 1 of 1: Bifunctional purine biosynthesis protein PurH, gene purH (SE_0771), UniProt Q8CT27, EC 2.1.2.3, 3.5.4.10
  (6R)-10-formyltetrahydrofolate + 5-amino-1-(5-phospho-beta-D-ribosyl)imidazole-4-carboxamide = 5-formamido-1-(5-phospho-D-ribosyl)imidazole-4-carboxamide + (6S)-5,6,7,8-tetrahydrofolate [RHEA:22192]
  IMP + H2O = 5-formamido-1-(5-phospho-D-ribosyl)imidazole-4-carboxamide [RHEA:18445]
  Evidence for the pathway: by sequence model
